mir122 (ZFIN:ZDB-MIRNAG-050609-27)
GO-CAM causal activity model. Organism: Danio rerio.

Annotated activities:
- mir122 has no recorded molecular function [no data found: GO_REF:0000015]
- mir122 acts causally upstream of or within miRNA-mediated post-transcriptional gene silencing [author statement without traceable support: PMID 15774722]
- mir122 acts causally upstream of or within hepatocyte differentiation [mutant phenotype: PMID 21920465]
Other statements:
- mir122 has no recorded location [no data found: GO_REF:0000015]